Pathway: L-arginine biosynthesis
Organism: Dinoroseobacter shibae (strain DSM 16493 / NCIMB 14021 / DFL 12)

Class: Amino-acid biosynthesis

Sub-pathway: L-arginine from L-ornithine and carbamoyl phosphate
Step 2 of 3: Argininosuccinate synthase, gene argG (Dshi_3472), UniProt A8LPE0, EC 6.3.4.5
  L-citrulline + L-aspartate + ATP = 2-(N(omega)-L-arginino)succinate + AMP + diphosphate + H(+) [RHEA:10932]
  Location: Cytoplasm
  Evidence for the pathway: by sequence model
Step 3 of 3: Argininosuccinate lyase, gene argH (Dshi_3062), UniProt A8LL46, EC 4.3.2.1
  2-(N(omega)-L-arginino)succinate = fumarate + L-arginine [RHEA:24020]
  Location: Cytoplasm
  Evidence for the pathway: by sequence model

Sub-pathway: N(2)-acetyl-L-ornithine from L-glutamate
Step 2 of 4: Acetylglutamate kinase, gene argB (Dshi_0324), UniProt A8LM96, EC 2.7.2.8
  N-acetyl-L-glutamate + ATP = N-acetyl-L-glutamyl 5-phosphate + ADP [RHEA:14629]
  Location: Cytoplasm
  Evidence for the pathway: by sequence model
